RHEA:67600: O(6)-methyl-dGTP + H2O = O(6)-methyl-dGMP + diphosphate + H(+)

Left side:
- O(6)-methyl-dGTP [O6-methyl-dGTP(4−)]: CHEBI:169974; formula C11H14N5O13P3, charge -4; SMILES COc1nc(N)nc2c1ncn2[C@H]1C[C@H](O)[C@@H](COP(=O)([O-])OP(=O)([O-])OP(=O)([O-])[O-])O1
- H2O [water]: CHEBI:15377; formula H2O, charge 0; SMILES O
Right side:
- O(6)-methyl-dGMP [O6-methyl-dGMP(2−)]: CHEBI:169975; formula C11H14N5O7P, charge -2; SMILES COc1nc(N)nc2c1ncn2[C@H]1C[C@H](O)[C@@H](COP(=O)([O-])[O-])O1
- diphosphate [diphosphate(3−)]: CHEBI:33019; formula HO7P2, charge -3; SMILES O=P([O-])([O-])OP(=O)([O-])O
- H(+) [hydron]: CHEBI:15378; formula H, charge 1; SMILES [H+]
Reaction SMILES (left to right): CO/C1=N/C(N)=N\C2=C1N=CN2[C@H]1C[C@H](O)[C@@H](COP(=O)([O-])OP(=O)([O-])OP(=O)([O-])[O-])O1.[H]O[H]>>CO/C1=N/C(N)=N\C2=C1N=CN2[C@H]1C[C@H](O)[C@@H](COP(=O)([O-])[O-])O1.O=P([O-])([O-])OP(=O)([O-])O.[H+]
Status: approved, chemically balanced.
Gene Ontology function: GO:0106433 O6-methyl-dGTP hydrolase activity
Cross-references: Reactome R-HSA-9731590.3

Enzymes curated in Swiss-Prot (5 proteins, 5 organisms):
- Canis lupus familiaris (Dog) (Canis familiaris): NUDT1, Oxidized purine nucleoside triphosphate hydrolase (F1P963; physiological direction left-to-right; experimental; PMID:30304478)
- Danio rerio (Zebrafish) (Brachydanio rerio): nudt1, Oxidized purine nucleoside triphosphate hydrolase (Q7ZWC3; physiological direction left-to-right; experimental; PMID:30304478)
- Homo sapiens (Human): NUDT1, Oxidized purine nucleoside triphosphate hydrolase (P36639; physiological direction left-to-right; experimental; PMID:30304478)
- Mus musculus (Mouse): Nudt1, Oxidized purine nucleoside triphosphate hydrolase (P53368; physiological direction left-to-right; experimental; PMID:30304478)
- Rattus norvegicus (Rat): Nudt1, Oxidized purine nucleoside triphosphate hydrolase (P53369; physiological direction left-to-right; experimental; PMID:30304478)

Literature: PMID:30304478
